HAVCR1 (hepatitis A virus cellular receptor 1)
Signalling relations curated in SPIKE. Organism: Homo sapiens.

- Upstream: TIMD4 activates (+) HAVCR1 by physical interaction [Meyers 2005, PMID 15793576]
- Interacts with: UBQLN4 (IP) [PMID 16713569]; TIMD4 (IP) [PMID 15793576]; SEMA4A (IP) [PMID 16713569, 18617884]